Organism: Homo sapiens

Complexes listed under this subunit:
- 12oxoLeukotrieneB4_byPTGR1: [this subunit] x4 [CellChatDB, CellPhoneDB, PDB; PDB:2y05, PDB:1zsv]

Subunit: PTGR1